Organism: Mycobacterium avium 104
Source: RegPrecise 3
Regulator type: Transcription factor
Regulation mode: repressor
Size: 11 genes in 6 operons
Method: comparative genomics reconstruction; positions are relative to the first gene's start codon

Regulated operons:
Operon ppe3
  Sites: TGCTGATAACGATAATCATTT at -71 (score 4.7); TAACGATAATCATTTTCACTT at -65 (score 5.4)
  ppe3 (MAV_4349): PPE family protein, PPE3
Operon ppe3
  Sites: GGTTGATAACGATAATCATTT at -69 (score 4.4); TAACGATAATCATTTTCATTA at -63 (score 5.9)
  ppe3 (MAV_4879): PPE family protein, PPE3
Operon Rv0282-Rv0283
  Site: TAATGAAAATGATTTTCAGTA at -232 (score 6.2)
  Rv0282 (MAV_4871): Conserved hypothetical protein (AAA ATPase?)
  Rv0283 (MAV_4870): hypothetical protein Rv0283
Operon rpmB1-rpmG1
  Sites: TATTGGTAATCGTTTTCATCT at -93 (score 5.5); TGTCGAAAATGATTTTCAATA at -38 (score 5.8)
  rpmB1 (MAV_4875): 50S ribosomal protein L28
  rpmG1 (MAV_4876): 50S ribosomal protein L33
Operon yciC3
  Sites: TATTGAAAATCATTTTCGACA at -136 (score 5.8); AGATGAAAACGATTACCAATA at -81 (score 5.5)
  yciC3 (MAV_4874): Putative metal chaperone, involved in Zn homeostasis, GTPase of COG0523 family
Operon znuA-znuC-znuB-lamB
  Site: TAATGGAAACGATTTTCATTA at -63 (score 6.3)
  znuA (MAV_0583): Zinc ABC transporter, periplasmic-binding protein ZnuA
  znuC (MAV_0582): Zinc ABC transporter, ATP-binding protein ZnuC
  znuB (MAV_0581): Zinc ABC transporter, inner membrane permease protein ZnuB
  lamB (MAV_0580): Conserved hypothetical protein (LamB/YcsF)

Regulon: Zur regulon
Biological process: Zinc homeostasis
Effector: Zinc ion, (Zn2+)
Regulator family: FUR
Regulator locus tag: MAV_2036
Regulog: Zur - Mycobacteriaceae
